Functional roles, each with the reactions it catalyses.

Glutamyl-tRNA synthetase (EC 6.1.1.17)
  ATP + L-Glutamate + tRNA-Glu <=> PPi + AMP + H+ + L-Glutamyl-tRNA-Glu (rxn06937)
  (nothing) <=> Protein biosynthesis (rxn13782)
Asparaginyl-tRNA synthetase (EC 6.1.1.22)
  (nothing) <=> Protein biosynthesis (rxn13782)

These steps belong to the SEED subsystem Glu-tRNA(Gln) transamidation.
Class: Protein Metabolism > Protein biosynthesis